Candidate Homo sapiens genes, from OCR of the figure and alias matching: STING1, IFNB1, IL6, TNF, IRF3, NFKB1

Caption: sEVs full of dsDNA, which could be secreted by damaged intestinal epithelial cells, were taken up by macrophages to activate the STING pathway and trigger inflammation. Inflammatory cytokines released by macrophages, such as IL-6, TNF-α and IFN-β, further damaged intestinal epithelial cells.
Paper: Extracellular vesicles package dsDNA to aggravate Crohn’s disease by activating the STING pathway. Fan Zhao, et al. Cell Death Dis. 2021 Sep;12(9):815. PMC8397775, F6
Pathway figure: Exosomal dsDNA-mediated intestinal inflammation via activation of STING pathway in CD
